43 reactions in ModelSEED biochemistry, ordered through shared intermediates.

1. R08234 (rxn11762): 2 H+ + Azathioprine <=> Mercaptopurine + 1-Methyl-4-nitroimidazole
2. 6-mercaptopurin:oxygen oxidoreductase (rxn11763): 2 H2O + 2 O2 + Mercaptopurine <=> 2 H2O2 + 6-Thiourate. EC 1.17.3.2
3. 6-methylthiopurine 5'-monophosphate ribonucleotide:diphosphate phospho-D-ribosyltransferase (rxn11766): PRPP + 6-Methylmercaptopurine <=> PPi + 6-Methylthioinosine-5'-monophosphate. EC 2.4.2.8
4. 6-methylthiopurine 5'-monophosphate ribonucleotide:diphosphate phospho-D-ribosyltransferase (rxn39892): PRPP + Thiopurine S-methylether <=> PPi + 6-Methylthioinosine-5'-monophosphate. dG'0 -6.5 +/- 0.6 kcal/mol (eQuilibrator)
5. 6-thioguanosine monophosphate:diphosphate phospho-D-ribosyltransferase (rxn11773): PRPP + Thioguanine <=> PPi + 6-Thioguanosine monophosphate. EC 2.4.2.8
6. S-adenosyl-L-methionine:6-thioguanosine monophosphate S-methyltransferase (rxn11774): S-Adenosyl-L-methionine + 6-Thioguanosine monophosphate <=> S-Adenosyl-homocysteine + 6-Methylthioguanosine monophosphate. EC 2.1.1.67
7. R08256 (rxn11784): Irinotecan => APC. EC 1.14.14.1
8. capecitabine hydrolase (rxn12023): H2O + Capecitabine => CO2 + 5'-Deoxy-5-fluorocytidine + 1-Pentanol. EC 3.1.1.1
9. 5'-deoxy-5-fluorocytidine aminohydrolase (rxn11749): H2O + H+ + 5'-Deoxy-5-fluorocytidine => NH3 + Doxifluridine. EC 3.5.4.5; dG'0 -4.9 +/- 0.6 kcal/mol (eQuilibrator)
10. 5'-deoxy-5-fluorouridine:phosphate deoxy-alpha-D-ribosyltransferase (rxn11750): Phosphate + Doxifluridine <=> 5-FU + 5-Deoxyribose-1-phosphate. EC 2.4.2.4; dG'0 0.8 +/- 0.5 kcal/mol (eQuilibrator)
11. 5,6-dihydro-5-fluorouracil:NADP+ 5-oxidoreductase (rxn11754): NADPH + H+ + 5-FU => NADP + 5-Fluorodihydrouracil. EC 1.3.1.2
12. 5,6-dihydro-5-fluorouracil amidohydrolase (rxn11755): H2O + 5-Fluorodihydrouracil <=> H+ + 2-Fluoro-3-ureidopropionic acid. EC 3.5.2.2; dG'0 -3.9 +/- 0.7 kcal/mol (eQuilibrator)
13. alpha-fluoro-beta-ureidopropionic acid amidohydrolase (rxn11756): H2O + 2 H+ + 2-Fluoro-3-ureidopropionic acid => CO2 + NH3 + alpha-Fluoro-beta-alanine. EC 3.5.1.6
14. R08225 (rxn12024): O2 + Tegafur + Reduced flavoprotein <=> H2O + 5-FU + Oxidized flavoprotein + Succindialdehyde. EC 1.14.14.1
15. 5-fluorouridine:phosphate alpha-D-ribosyltransferase (rxn11757): Ribose 1-phosphate + 5-FU <=> Phosphate + 5-Fluorouridine. EC 2.4.2.3; dG'0 -1.9 +/- 0.7 kcal/mol (eQuilibrator)
16. ATP:5-fluorouridine 5'-phosphotransferase (rxn11760): ATP + 5-Fluorouridine <=> ADP + H+ + 5-Fluorouridine monophosphate. EC 2.7.1.48; dG'0 -3.1 +/- 0.4 kcal/mol (eQuilibrator)
17. R08255 (rxn12028): H2O + Irinotecan <=> H+ + SN-38 + 1,4'-Bipiperidine-1'-carboxylic acid. EC 3.1.1.1
18. R08259 (rxn11787): UDPglucuronate + SN-38 => UDP + H+ + SN-38G. EC 2.4.1.17; dG'0 -17.6 +/- 0.5 kcal/mol (eQuilibrator)
19. R08257 (rxn12029): 2 O2 + 2 Reduced flavoprotein + Irinotecan <=> 2 H2O + 2 Oxidized flavoprotein + NPC + Glutaral. EC 1.14.14.1
20. R08258 (rxn12030): H2O + NPC <=> H+ + SN-38 + 4-Amino-1-piperidinecarboxylic acid. EC 3.1.1.1
21. SN38 glucuronide glucuronosohydrolase (rxn11788): Glucuronate + SN-38 => H2O + SN-38G. EC 3.2.1.31; dG'0 -14.0 +/- 0.5 kcal/mol (eQuilibrator)
22. unnamed reaction (rxn39889): 2 H+ + Azathioprine <=> Thiopurine + 1-Methyl-4-nitroimidazole
23. S-Adenosyl-L-methionine:thiopurine S-methyltransferase (rxn02629): S-Adenosyl-L-methionine + Thiopurine <=> S-Adenosyl-homocysteine + H+ + Thiopurine S-methylether. EC 2.1.1.67
24. 5-fluorodeoxyuridine:phosphate deoxy-alpha-D-ribosyltransferase (rxn11758): deoxyribose-1-phosphate + 5-FU <=> Phosphate + Floxuridine. EC 2.4.2.4; dG'0 0.1 +/- 0.7 kcal/mol (eQuilibrator)
25. ATP:5-fluorodeoxyuridine 5'-phosphotransferase (rxn11761): ATP + Floxuridine <=> ADP + H+ + 5-Fluorodeoxyuridine monophosphate. EC 2.7.1.21; dG'0 -3.0 +/- 0.4 kcal/mol (eQuilibrator)
26. 5-fluorouridine monophosphate:diphosphate phospho-alpha-D-ribosyl-transferase (rxn11759): PRPP + 5-FU <=> PPi + 5-Fluorouridine monophosphate. EC 2.4.2.10; dG'0 -5.7 +/- 0.7 kcal/mol (eQuilibrator)
27. 6-thioinosine 5'-monophosphate:diphosphate phospho-D-ribosyltransferase (rxn11765): PRPP + Mercaptopurine <=> PPi + H+ + 6-Thioinosine 5'-monophosphate. EC 2.4.2.8
28. S-adenosyl-L-methionine:6-thioinosine 5'-monophosphate S-methyltransferase (rxn11767): S-Adenosyl-L-methionine + 6-Thioinosine 5'-monophosphate <=> S-Adenosyl-homocysteine + 6-Methylthioinosine-5'-monophosphate. EC 2.1.1.67
29. 6-thioinosine 5'-monophosphate:NAD+ oxidoreductase (rxn11768): H2O + NAD + 6-Thioinosine 5'-monophosphate <=> NADH + 6-Thioxanthine 5'-monophosphate. EC 1.1.1.205
30. 6-thioxanthine 5'-monophosphate:L-glutamine amido-ligase (AMP-forming) (rxn11772): H2O + ATP + L-Glutamine + 6-Thioxanthine 5'-monophosphate => PPi + AMP + L-Glutamate + 2 H+ + 6-Thioguanosine monophosphate. EC 6.3.5.2
31. inosine triphosphate pyrophosphatase (rxn11771): H2O + 6-Thioinosine-5'-triphosphate <=> PPi + 2 H+ + 6-Thioinosine 5'-monophosphate. EC 3.6.1.19
32. R08241 (rxn12025): ATP + H+ + 6-Thioinosine 5'-monophosphate <=> ADP + 6-Thioinosine-5'-diphosphate. EC 2.7.4.-
33. R08242 (rxn12026): ATP + 6-Thioinosine-5'-diphosphate <=> ADP + 6-Thioinosine-5'-triphosphate. EC 2.7.4.-
34. acetyl-CoA: isoniazid N-acetyltransferase (rxn11776): Acetyl-CoA + Isoniazid => CoA + N-Acetylisoniazid. EC 2.3.1.5
35. R08249 (rxn11777): H2O + N-Acetylisoniazid <=> H+ + Isonicotinic acid + Acetylhydrazine. EC 3.5.1.-
36. acetyl-CoA:acetylhydrazine N-acetyltransferase (rxn11778): Acetyl-CoA + Acetylhydrazine => CoA + Diacetylhydrazine. EC 2.3.1.5
37. R08251 (rxn11779): H+ + Hydrazine + Isonicotinic acid => H2O + Isoniazid
38. R08253 (rxn11781): Pyruvate + Isoniazid => H2O + Isoniazid pyruvate
39. rxn11780 (rxn11780): Glycine + Isonicotinic acid <=> H2O + Isonicotinylglycine. dG'0 1.2 +/- 0.6 kcal/mol (eQuilibrator)
40. R08254 (rxn11782): 2-Oxoglutarate + Isoniazid => H2O + Isoniazid alpha-ketoglutaric acid
41. SN38 glucuronide glucuronosohydrolase (rxn15727): beta-D-Glucuronic acid + SN-38 => H2O + SN-38G. EC 3.2.1.31; dG'0 -13.9 +/- 0.4 kcal/mol (eQuilibrator)
42. 6-mercaptopurin:oxygen oxidoreductase (rxn39890): 2 H2O + 2 O2 + Thiopurine => 2 H2O2 + 6-Thiourate
43. 6-thioinosine 5'-monophosphate:diphosphate phospho-D-ribosyltransferase (rxn39891): PRPP + Thiopurine <=> PPi + H+ + 6-Thioinosine 5'-monophosphate

The KEGG pathway above is Drug metabolism - other enzymes.